MNXR110264: (2S)-methylmalonyl-CoA:malonyl-CoA malonyltransferase (narbonolide forming)

Reaction: malonyl-CoA (MNXM1106093) + 6 (S)-methylmalonyl-CoA (MNXM1107904) + 12 H(+) (MNXM1) + 5 NADPH (MNXM738702) = 7 CO2 (MNXM13) + 5 NADP(+) (MNXM5) + 7 CoA (MNXM727276) + narbonolide (MNXM7588) + 2 H2O (WATER)
Mass and charge balanced.
EC numbers: 2.3.1.240 (narbonolide synthase)

The same reaction in each source database:
- KEGG R06459 ((2S)-methylmalonyl-CoA:malonyl-CoA malonyltransferase (narbonolide forming)): 6 (S)-Methylmalonyl-CoA + Malonyl-CoA + 5 NADPH + 5 H+ <=> Narbonolide + 7 CoA + 7 CO2 + 5 NADP+ + 2 H2O
- MetaCyc RXN-15105: malonyl-CoA + 6 (S)-methylmalonyl-CoA + 5 NADPH + 12 H+ => narbonolide + 7 coenzyme A + 7 CO2 + 2 H2O + 5 NADP+
- Rhea 42844: 6 (S)-methylmalonyl-CoA + malonyl-CoA + 5 NADPH + 12 H(+) = narbonolide + 7 CO2 + 5 NADP(+) + 7 CoA + 2 H2O
